# Transforming growth factor beta receptor type 3 (gene TGFBR3, UniProt P35054, HMDBP14562); also called TGF-beta receptor type 3, TGFR-3, Betaglycan, Transforming growth factor beta receptor III, TGF-beta receptor type III

Organism: Sus scrofa
Specific function: Binds to TGF-beta. Could be involved in capturing and retaining TGF-beta for presentation to the signaling receptors.
Domains: Zona_pellucida (PF00100)

## Associated metabolites
TGF-beta

## Gene Ontology
Biological process: intracellular signal transduction; angiogenesis; signal transduction; response to follicle-stimulating hormone stimulus; immune response; transforming growth factor beta receptor signaling pathway; cell migration; epithelial to mesenchymal transition; vasculogenesis; BMP signaling pathway; regulation of transforming growth factor beta receptor signaling pathway; negative regulation of cellular component movement
Cellular component: integral to membrane; extracellular space; cell surface; external side of plasma membrane; collagen-containing extracellular matrix
Molecular function: heparin binding; glycosaminoglycan binding; transforming growth factor beta binding; coreceptor activity; type II transforming growth factor beta receptor binding; transforming growth factor beta receptor binding; transforming growth factor beta-activated receptor activity; transforming growth factor beta receptor activity, type III

## References
PMID 1333192